# (Gal)3 (GlcNAc)5 (LFuc)1 (Man)3 (Neu5Ac)3 (Asn)1
KEGG glycan G10733

Properties:
* Mass: 3008.7 (Asn)
* Composition: (Gal)3 (GlcNAc)5 (LFuc)1 (Man)3 (Neu5Ac)3 (Asn)1

Cross-references:
* CCSD
* GlyTouCan: G21459ST
* JCGGDB: JCGG-STR007660
